Ptprh (MGI:MGI:3026877)
GO-CAM causal activity model. Organism: Mus musculus.

Other statements:
- Ptprh (located in microvillus (part of brush border epithelial cell; part of alimentary system)) [PMID 19170756]
- Ptprh (located in microvillus (part of colon epithelial cell)) [PMID 26195794]